# Monuron
KEGG compound C19087

Properties
Formula: C9H11ClN2O
Exact mass: 198.056
Mol weight: 198.6494

Classification
Pesticides > Obsolete pesticides > Herbicides > Phenylurea herbicides

Cross-references
CAS: 150-68-5
PubChem: 124489759
ChEBI: 38214
